Model of the coordinated regulation of sphingolipid synthesis by AtORM1 and AtORM2 and ceramide synthase activity
ORM Expression Alters Sphingolipid Homeostasis and Differentially Affects Ceramide Synthase Activity. Athen N. Kimberlin, et al. Plant Physiol. 2016 Oct;172(2):889-900. PMC5047106, F7

Model of the coordinated regulation of sphingolipid synthesis by AtORM1 and AtORM2 and ceramide synthase activity. The model represents the core synthesis pathway of ceramides in Arabidopsis. SPT catalyzes a condensation reaction between Ser and palmitoyl-CoA, leading to the production of 3-ketosphinganine, which is reduced to dihydroxy LCB (d18:0) through 3-ketosphinganine reductase activity. Dihydroxy LCBs can be used by class I ceramide synthase (LOH2) along with 16:0-CoA to produce C16 ceramides. Alternatively, dihydroxy LCBs can be hydroxylated by LCB C-4 hydroxylase to form trihydroxy LCBs (t18:0) that are used by class II ceramide synthases (LOH1 and LOH3) along with very long-chain fatty acyl-CoAs, primarily 24:0- and 26:0-CoA, to produce ceramides containing s. In the model shown, modulation of AtORM expression leads to alterations in ceramide synthase activity. AtORM suppression, indicated by GO, results in increased SPT activity and increased generation of LCBs, with a concomitant increase in class I activity and a decrease in class II activity. Conversely, overexpression (OE) of AtORM1 and AtORM2, indicated by STOP, results in decreased SPT activity and reduced LCB generation, with a concomitant decrease in class I activity and an increase in class II activity to ensure the production of sufficient levels of ceramides with s to support growth. A role of LCB C-4 hydroxylase activity in mediating relative flux through class I and II ceramide synthases, particularly in response to enhanced LCB synthesis, also is possible.
